Pathway figure: Exosome-based approaches for inducing RCD mechanisms (apoptosis and ferroptosis) in GBM
Paper: Exosome Engineering for Blocking Gut Dysbiosis and Inducing Cell Death Mechanisms in Glioblastoma Multiforme. Ahalya Muraleedharan, et al. Cells. 2026 Mar;15(5). PMC12985352, F7
Automatic matches of the figure's words to Homo sapiens gene names (unchecked): EGFR, STAT3, XIAP, BAX, PTEN, GPX4, MGMT

Caption: Exosome-based approaches for inducing RCD mechanisms (apoptosis and ferroptosis) in GBM. Exosomes have been leveraged as delivery systems in GBM models to induce apoptosis via several pathways, including (A) direct delivery of therapeutic cargo or regulatory surface proteins, including miRNAs that inhibit pro-tumorigenic pathways, regulatory proteins, or presentation of surface ligands that trigger anti-cancer pathways; (B) targeted inhibitory strategies to rout resistance mechanisms and re-sensitize tumors to other therapeutic approaches, involving shRNA and miRNAs that inhibit key resistance proteins; and (C) inducing a newer RCD mechanism such as ferroptosis. For induction of ferroptosis, the engineered exosomes deliver cargos that promote the intracellular lethal accumulation of iron-dependent lipid peroxides by silencing antioxidant defense systems such as glutathione (GSH) and glutathione peroxidase 4 (GPX4) pathway. This figure was created using BioRender
